Equation: 2-hydroxy-5-carboxymethylmuconate semialdehyde + NAD(+) + H2O = (2E,4Z)-5-hydroxypenta-2,4-diene-1,2,5-tricarboxylate + NADH + 2 H(+)
Left side:
- 2-hydroxy-5-carboxymethylmuconate semialdehyde [5-formyl-2-hydroxyhepta-2,4-dienedioate]: CHEBI:58030; formula C8H6O6, charge -2; SMILES O=C/C(=C\C=C(/O)C(=O)[O-])CC(=O)[O-]
- NAD(+) [NAD(1−)]: CHEBI:57540; formula C21H26N7O14P2, charge -1; SMILES NC(=O)c1ccc[n+]([C@@H]2O[C@H](COP(=O)([O-])OP(=O)([O-])OC[C@H]3O[C@@H](n4cnc5c(N)ncnc54)[C@H](O)[C@@H]3O)[C@@H](O)[C@H]2O)c1
- H2O [water]: CHEBI:15377; formula H2O, charge 0; SMILES O
Right side:
- (2E,4Z)-5-hydroxypenta-2,4-diene-1,2,5-tricarboxylate [(2E,4Z)-5-hydroxypenta-2,4-diene-1,2,5-tricarboxylate(3−)]: CHEBI:47961; formula C8H5O7, charge -3; SMILES O=C([O-])C/C(=C\C=C(/O)C(=O)[O-])C(=O)[O-]
- NADH [NADH(2−)]: CHEBI:57945; formula C21H27N7O14P2, charge -2; SMILES NC(=O)C1=CN([C@@H]2O[C@H](COP(=O)([O-])OP(=O)([O-])OC[C@H]3O[C@@H](n4cnc5c(N)ncnc54)[C@H](O)[C@@H]3O)[C@@H](O)[C@H]2O)C=CC1
- 2 x H(+) [hydron]: CHEBI:15378; formula H, charge 1; SMILES [H+]
Reaction SMILES (left to right): [H]C(=O)/C(=C\C=C(/O)C(=O)[O-])CC(=O)[O-].NC(=O)C1=CC=C[N+]([C@@H]2O[C@H](COP(=O)([O-])OP(=O)([O-])OC[C@H]3O[C@@H](N4C=NC5=C4N=CN=C5N)[C@H](O)[C@@H]3O)[C@@H](O)[C@H]2O)=C1.[H]O[H]>>O=C([O-])C/C(=C\C=C(/O)C(=O)[O-])C(=O)[O-].NC(=O)C1=CN([C@@H]2O[C@H](COP(=O)([O-])OP(=O)([O-])OC[C@H]3O[C@@H](N4C=NC5=C4N=CN=C5N)[C@H](O)[C@@H]3O)[C@@H](O)[C@H]2O)C=CC1.[H+].[H+]
Status: approved, chemically balanced.
Specific form of: an aldehyde + NAD(+) + H2O = a carboxylate + NADH + 2 H(+) (RHEA:16185)

Enzymes curated in Swiss-Prot (1 proteins, 1 organisms):
- Escherichia coli: hpcC (P42269; physiological direction left-to-right; experimental; PMID:2656390)

Literature: PMID:6756482, PMID:2656390, PMID:3089331, PMID:6995433, PMID:20216, PMID:7026235

Enzyme classification: EC 1.2.1.60, 5-carboxymethyl-2-hydroxymuconic-semialdehyde dehydrogenase
Gene Ontology function: GO:0018480 5-carboxymethyl-2-hydroxymuconic-semialdehyde dehydrogenase (NAD+) activity
Cross-references: MetaCyc CHMS-DEHYDROGENASE-RXN; KEGG R04418
Rhea entry RHEA:15681.
